# 1-O-alkyl-2-acyl-glycero-3-phosphoethanolamine

SwissLipids class SLM:000001150.
Abbreviation: PE(O-)
Synonyms: Phosphatidylethanolamine(O-)
Parent class: Monoalkylmonoacylglycero-3-phosphoethanolamine
Formula: C6H12NO7PR2
SMILES: [NH3+]CCOP([O-])(=O)OCC(CO[*])OC([*])=O
ChEBI: CHEBI:78197
Subclasses: 1-O-alkyl-2-acyl-sn-glycero-3-phosphoethanolamine
Lipid structures in the class: 1024